regulation of p27 phosphorylation during cell cycle progression

Organism: Homo sapiens
Source: BioCarta (as imported by the Pathway Interaction Database) p27pathway

Outcomes:
- protein ubiquitination: activators (+): SKP2/SKP1/CKS-1/CUL1/Roc1/NEDD8/UBE2M

Steps (the source gives no order; links and order are inferred where one step's product is used by another), forming a cycle whose starting point here is arbitrary:

(1) Complex assembly
RB/E2F-1 => E2F-1 (E2F1) + RB (RB1) {active}
Enzyme or catalyst: Cyclin E/CDK2
Where:
  RB/E2F-1 = complex of RB (RB1), E2F-1 (E2F1)
  Cyclin E/CDK2 = complex of Cyclin E (CCNE1), CDK2
Leads to: step 2

(2) Complex assembly
E2F-1 (E2F1) + DP-1 (TFDP1) => E2F-1/DP-1 [nucleus]
Where:
  E2F-1/DP-1 = complex of E2F-1 (E2F1), DP-1 (TFDP1)
Leads to: step 3

(3) Gene expression
Product: Cyclin E (CCNE1)
Activators (+): E2F-1/DP-1 [nucleus]
Leads to: step 4

(4) Complex assembly
Cyclin E (CCNE1) + CDK2 => Cyclin E/CDK2
Leads to: step 1, step 5, step 6

(5)
p27 (CDKN1B) => p27 (CDKN1B) {active}
Enzyme or catalyst: Cyclin E/CDK2

(6)
Cyclin E/CDK2 => Cyclin E/CDK2 {inactive}
Enzyme or catalyst: p27 (CDKN1B)
Where:
  Cyclin E/CDK2 {inactive} = complex of Cyclin E (CCNE1), CDK2

Genes (13): CCNE1, CDK2, CDKN1B, CKS1B, CUL1, E2F1, NEDD8, RB1, RBX1, SKP1, SKP2, TFDP1, UBE2M